A mathematical model (Saccharomyces cerevisiae)

Compartments: cytoplasm (size 4e-14) GO:0005737

Species
- eIF2_GDP: symbol species_1; initial 1.17511e-06; CHEBI:17552; UniProt P09064 SUI3; UniProt P20459 SUI2; UniProt P32481 GCD11; GO:0005850
- eIF2B: symbol species_2; initial 2.26917e-07; UniProt P32502 GCD7; UniProt P14741 GCN3; UniProt P12754 GCD2; UniProt P09032 GCD1; UniProt P32501 GCD6; GO:0005851
- eIF2_GDP_eIF2B: symbol species_3; initial 0; CHEBI:17552; UniProt P32501 GCD6; UniProt P12754 GCD2; UniProt P09032 GCD1; UniProt P09064 SUI3; UniProt P32502 GCD7; UniProt P14741 GCN3; UniProt P20459 SUI2
- eIF2_GTP: symbol species_4; initial 0; GO:0005850; CHEBI:15996; UniProt P32481 GCD11; UniProt P09064 SUI3; UniProt P20459 SUI2
- Met-tRNA: symbol species_5; initial 2.59334e-05; fixed; CHEBI:29173
- eIF2_GTP_Met-tRNA: symbol species_6; initial 0; CHEBI:15996; CHEBI:29173; GO:0044207; GO:0005850
- eIF3: symbol species_7; initial 9.31982e-07; UniProt Q04067 TIF35; UniProt P32497 NIP1; UniProt P40217 TIF34; UniProt P06103 PRT1; UniProt P38249 RPG1; GO:0005852
- eIF5: symbol species_8; initial 8.10419e-07; UniProt P38431 TIF5
- eIF3_eIF5: symbol species_9; initial 0; UniProt P32497 NIP1; UniProt P40217 TIF34; UniProt P38431 TIF5; UniProt P38249 RPG1; UniProt Q04067 TIF35; UniProt P06103 PRT1
- eIF3_eIF5_eIF2_GTP_Met-tRNA: symbol species_10; initial 0; CHEBI:15996; CHEBI:29173; UniProt P32497 NIP1; UniProt P06103 PRT1; UniProt Q04067 TIF35; UniProt P38249 RPG1; UniProt P40217 TIF34; GO:0005850
- eIF1: symbol species_11; initial 1.5398e-06; UniProt P32911 SUI1
- eIF1_eIF3_eIF5_eIF2_GTP_Met-tRNA: symbol species_12; initial 0; CHEBI:29173; CHEBI:15996; UniProt P32497 NIP1; UniProt P20459 SUI2; UniProt Q04067 TIF35; UniProt P38249 RPG1; UniProt P38431 TIF5; UniProt P32911 SUI1
- 40S: symbol species_13; initial 7.69898e-06; GO:0015935
- eIF1A: symbol species_14; initial 2.3097e-06; UniProt P38912 TIF11
- 40S_eIF1A: symbol species_15; initial 0; UniProt P38912 TIF11; GO:0015935
- 43S: symbol species_16; initial 0; GO:0016282
- eIF4E: symbol species_17; initial 3.24168e-06; UniProt P07260 CDC33
- eIF4G: symbol species_18; initial 8.91461e-07; UniProt P39935 TIF4631; UniProt P39936 TIF4632
- eIF4E_eIF4G: symbol species_19; initial 0; UniProt P39935 TIF4631; UniProt P39936 TIF4632; UniProt P07260 CDC33
- mRNA_cap: symbol species_20; initial 7.16464e-07; CHEBI:33699
- Pab1: symbol species_21; initial 1.78292e-06; UniProt P04147 PAB1
- mRNA_Pab1: symbol species_22; initial 0; CHEBI:33699; UniProt P04147 PAB1
- eIF4E_eIF4G_mRNA_Pab1: symbol species_23; initial 0; CHEBI:33699; UniProt P39936 TIF4632; UniProt P04147 PAB1; UniProt P39935 TIF4631; UniProt P07260 CDC33
- eIF4A: symbol species_24; initial 9.72503e-06; UniProt P10081 TIF1
- eIF4B: symbol species_25; initial 1.13459e-06; UniProt P34167 TIF3
- eIF4A_eIF4B: symbol species_26; initial 0; UniProt P10081 TIF1; UniProt P34167 TIF3
- eIF4E_eIF4G_mRNA_Pab1_eIF4A_eIF4B: symbol species_27; initial 0; CHEBI:33699; UniProt P10081 TIF1; UniProt P39935 TIF4631; UniProt P34167 TIF3; UniProt P39936 TIF4632
- 48S: symbol species_28; initial 0; GO:0033290
- Ded1: symbol species_29; initial 1.13459e-06; UniProt P06634 DED1
- 48S_Ded1: symbol species_30; initial 0; UniProt P06634 DED1; GO:0033290
- eIF5B_GDP: symbol species_31; initial 1.94501e-07; CHEBI:17552; UniProt P39730 FUN12
- eIF5B_GTP: symbol species_32; initial 0; CHEBI:15996; UniProt P39730 FUN12
- 48S_Ded1_eIF5B_GTP: symbol species_33; initial 0; CHEBI:15996; UniProt P06634 DED1; UniProt P39730 FUN12; GO:0033290
- 60S: symbol species_34; initial 7.69898e-06; GO:0015934
- eEF1A_GDP: symbol species_35; initial 4.0521e-05; CHEBI:17552; UniProt P02994 TEF1; GO:0005853
- eEF1B: symbol species_36; initial 3.20116e-06; UniProt P32471 EFB1; UniProt P29547 CAM1; UniProt P36008 TEF4; GO:0005853
- eEF1A_GDP_eEF1B: symbol species_37; initial 0; CHEBI:17552; UniProt P02994 TEF1; UniProt P32471 EFB1; UniProt P29547 CAM1; UniProt P36008 TEF4; GO:0005853
- eEF1A_GTP: symbol species_38; initial 0; CHEBI:15996; UniProt P02994 TEF1; GO:0005853
- aa-tRNA: symbol species_39; initial 0.000518668; fixed; CHEBI:2651
- aa-tRNA_eEF1A_GTP: symbol species_40; initial 0; CHEBI:15996; CHEBI:2651; UniProt P02994 TEF1
- eEF2_GDP: symbol species_41; initial 5.67294e-06; CHEBI:17552; UniProt P32324 EFT1
- eEF2_GTP: symbol species_42; initial 0; CHEBI:15996; UniProt P32324 EFT1
- eEF3_GDP: symbol species_43; initial 4.45731e-06; CHEBI:17552; UniProt P16521 YEF3
- eEF3_GTP: symbol species_44; initial 0; CHEBI:15996; UniProt P16521 YEF3
- tRNA: symbol species_45; initial 0.000259334; fixed; CHEBI:17843
- 80S_1: symbol species_46; initial 0; GO:0022626; GO:0070992
- 80S_aa-tRNA_eEF1A_GTP_1: symbol species_47; initial 0; CHEBI:2651; CHEBI:15996; UniProt P02994 TEF1; GO:0022626
- 80S_aa-tRNA_1: symbol species_48; initial 0; CHEBI:2651; GO:0022626
- 80S_aa-tRNA_eEF2_GTP_1: symbol species_49; initial 0; CHEBI:2651; CHEBI:15996; UniProt P32324 EFT1
- 80S_2: symbol species_50; initial 0; GO:0022626
- 80S_aa-tRNA_eEF1A_GTP_2: symbol species_51; initial 0; CHEBI:2651; CHEBI:15996; UniProt P02994 TEF1; GO:0022626
- 80S_aa-tRNA_2: symbol species_52; initial 0; CHEBI:2651; GO:0022626
- 80S_aa-tRNA_eEF2_GTP_2: symbol species_53; initial 0; CHEBI:15996; CHEBI:2651; UniProt P32324 EFT1
- 80S_tRNA_2: symbol species_54; initial 0; CHEBI:17843; GO:0022626
- 80S_tRNA_eEF3_GTP_2: symbol species_55; initial 0; CHEBI:15996; CHEBI:2651; UniProt P16521 YEF3; GO:0022626
- 80S_3: symbol species_56; initial 0; GO:0022626
- 80S_aa-tRNA_eEF1A_GTP_3: symbol species_57; initial 0; CHEBI:2651; CHEBI:15996; UniProt P02994 TEF1; GO:0022626
- 80S_aa-tRNA_3: symbol species_58; initial 0; CHEBI:2651; GO:0022626
- 80S_aa-tRNA_eEF2_GTP_3: symbol species_59; initial 0; CHEBI:2651; CHEBI:15996; UniProt P32324 EFT1
- 80S_tRNA_3: symbol species_60; initial 0; CHEBI:17843; GO:0022626
- 80S_tRNA_eEF3_GTP_3: symbol species_61; initial 0; CHEBI:2651; CHEBI:15996; UniProt P16521 YEF3; GO:0022626
- 80S_4: symbol species_62; initial 0; GO:0022626
- 80S_aa-tRNA_eEF1A_GTP_4: symbol species_63; initial 0; CHEBI:2651; CHEBI:15996; UniProt P02994 TEF1; GO:0022626
- 80S_aa-tRNA_4: symbol species_64; initial 0; CHEBI:2651; GO:0022626
- 80S_aa-tRNA_eEF2_GTP_4: symbol species_65; initial 0; CHEBI:15996; CHEBI:2651; UniProt P32324 EFT1
- 80S_tRNA_4: symbol species_66; initial 0; CHEBI:17843; GO:0022626
- 80S_tRNA_eEF3_GTP_4: symbol species_67; initial 0; CHEBI:2651; CHEBI:15996; UniProt P16521 YEF3; GO:0022626
- 80S_5: symbol species_68; initial 0; GO:0022626
- 80S_aa-tRNA_eEF1A_GTP_5: symbol species_69; initial 0; CHEBI:15996; CHEBI:2651; UniProt P02994 TEF1; GO:0022626
- 80S_aa-tRNA_5: symbol species_70; initial 0; CHEBI:2651; GO:0022626
- 80S_aa-tRNA_eEF2_GTP_5: symbol species_71; initial 0; CHEBI:15996; CHEBI:2651; UniProt P32324 EFT1
- 80S_tRNA_5: symbol species_72; initial 0; CHEBI:17843; GO:0022626
- 80S_tRNA_eEF3_GTP_5: symbol species_73; initial 0; CHEBI:15996; CHEBI:2651; UniProt P16521 YEF3; GO:0022626
- 80S_6: symbol species_74; initial 0; GO:0022626
- 80S_aa-tRNA_eEF1A_GTP_6: symbol species_75; initial 0; CHEBI:2651; CHEBI:15996; UniProt P02994 TEF1; GO:0022626
- 80S_aa-tRNA_6: symbol species_76; initial 0; CHEBI:2651; GO:0022626
- 80S_aa-tRNA_eEF2_GTP_6: symbol species_77; initial 0; CHEBI:2651; CHEBI:15996; UniProt P32324 EFT1
- 80S_tRNA_6: symbol species_78; initial 0; CHEBI:17843; GO:0022626
- 80S_tRNA_eEF3_GTP_6: symbol species_79; initial 0; CHEBI:2651; CHEBI:15996; UniProt P16521 YEF3; GO:0022626
- 80S_7: symbol species_80; initial 0; GO:0022626
- 80S_aa-tRNA_eEF1A_GTP_7: symbol species_81; initial 0; CHEBI:2651; CHEBI:15996; UniProt P02994 TEF1; GO:0022626
- 80S_aa-tRNA_7: symbol species_82; initial 0; CHEBI:2651; GO:0022626
- 80S_aa-tRNA_eEF2_GTP_7: symbol species_83; initial 0; CHEBI:15996; CHEBI:2651; UniProt P32324 EFT1
- 80S_tRNA_7: symbol species_84; initial 0; CHEBI:17843; GO:0022626
- 80S_tRNA_eEF3_GTP_7: symbol species_85; initial 0; CHEBI:2651; CHEBI:15996; UniProt P16521 YEF3; GO:0022626
- 80S_8: symbol species_86; initial 0; GO:0022626
- 80S_aa-tRNA_eEF1A_GTP_8: symbol species_87; initial 0; CHEBI:2651; CHEBI:15996; UniProt P02994 TEF1; GO:0022626
- 80S_aa-tRNA_8: symbol species_88; initial 0; CHEBI:2651; GO:0022626
- 80S_aa-tRNA_eEF2_GTP_8: symbol species_89; initial 0; CHEBI:2651; CHEBI:15996; UniProt P32324 EFT1
- 80S_tRNA_8: symbol species_90; initial 0; CHEBI:17843; GO:0022626
- 80S_tRNA_eEF3_GTP_8: symbol species_91; initial 0; CHEBI:2651; CHEBI:15996; UniProt P16521 YEF3; GO:0022626
- 80S_9: symbol species_92; initial 0; GO:0022626
- 80S_aa-tRNA_eEF1A_GTP_9: symbol species_93; initial 0; CHEBI:2651; CHEBI:15996; UniProt P02994 TEF1; GO:0022626
- 80S_aa-tRNA_9: symbol species_94; initial 0; CHEBI:2651; GO:0022626
- 80S_aa-tRNA_eEF2_GTP_9: symbol species_95; initial 0; CHEBI:15996; CHEBI:2651; UniProt P32324 EFT1
- 80S_tRNA_9: symbol species_96; initial 0; CHEBI:17843; GO:0022626
- 80S_tRNA_eEF3_GTP_9: symbol species_97; initial 0; CHEBI:15996; CHEBI:2651; UniProt P16521 YEF3; GO:0022626
- 80S_10: symbol species_98; initial 0; GO:0022626
- 80S_aa-tRNA_eEF1A_GTP_10: symbol species_99; initial 0; CHEBI:15996; CHEBI:2651; UniProt P02994 TEF1; GO:0022626
- 80S_aa-tRNA_10: symbol species_100; initial 0; CHEBI:2651; GO:0022626
- 80S_aa-tRNA_eEF2_GTP_10: symbol species_101; initial 0; CHEBI:2651; CHEBI:15996; UniProt P32324 EFT1
- 80S_tRNA_10: symbol species_102; initial 0; CHEBI:17843; GO:0022626
- 80S_tRNA_eEF3_GTP_10: symbol species_103; initial 0; CHEBI:15996; CHEBI:2651; UniProt P16521 YEF3; GO:0022626
- 80S_11: symbol species_104; initial 0; GO:0022626
- 80S_aa-tRNA_eEF1A_GTP_11: symbol species_105; initial 0; CHEBI:15996; CHEBI:2651; UniProt P02994 TEF1; GO:0022626
- 80S_aa-tRNA_11: symbol species_106; initial 0; CHEBI:2651; GO:0022626
- 80S_aa-tRNA_eEF2_GTP_11: symbol species_107; initial 0; CHEBI:15996; CHEBI:2651; UniProt P32324 EFT1
- 80S_tRNA_11: symbol species_108; initial 0; CHEBI:17843; GO:0022626
- 80S_tRNA_eEF3_GTP_11: symbol species_109; initial 0; CHEBI:15996; CHEBI:2651; UniProt P16521 YEF3; GO:0022626
- 80S_12: symbol species_110; initial 0; GO:0022626
- 80S_aa-tRNA_eEF1A_GTP_12: symbol species_111; initial 0; CHEBI:15996; CHEBI:2651; UniProt P02994 TEF1; GO:0022626
- 80S_aa-tRNA_12: symbol species_112; initial 0; CHEBI:2651; GO:0022626
- 80S_aa-tRNA_eEF2_GTP_12: symbol species_113; initial 0; CHEBI:2651; CHEBI:15996; UniProt P32324 EFT1
- 80S_tRNA_12: symbol species_114; initial 0; CHEBI:17843; GO:0022626
- 80S_tRNA_eEF3_GTP_12: symbol species_115; initial 0; CHEBI:15996; CHEBI:2651; UniProt P16521 YEF3; GO:0022626
- 80S_13: symbol species_116; initial 0; GO:0022626
- 80S_aa-tRNA_eEF1A_GTP_13: symbol species_117; initial 0; CHEBI:15996; CHEBI:2651; UniProt P02994 TEF1; GO:0022626
- 80S_aa-tRNA_13: symbol species_118; initial 0; CHEBI:2651; GO:0022626
- 80S_aa-tRNA_eEF2_GTP_13: symbol species_119; initial 0; CHEBI:2651; CHEBI:15996; UniProt P32324 EFT1
- 80S_tRNA_13: symbol species_120; initial 0; CHEBI:17843; GO:0022626
- 80S_tRNA_eEF3_GTP_13: symbol species_121; initial 0; CHEBI:15996; CHEBI:2651; UniProt P16521 YEF3; GO:0022626
- 80S_14: symbol species_122; initial 0; GO:0022626
- 80S_aa-tRNA_eEF1A_GTP_14: symbol species_123; initial 0; CHEBI:2651; CHEBI:15996; UniProt P02994 TEF1; GO:0022626
- 80S_aa-tRNA_14: symbol species_124; initial 0; CHEBI:2651; GO:0022626
- 80S_aa-tRNA_eEF2_GTP_14: symbol species_125; initial 0; CHEBI:2651; CHEBI:15996; UniProt P32324 EFT1
- 80S_tRNA_14: symbol species_126; initial 0; CHEBI:17843; GO:0022626
- 80S_tRNA_eEF3_GTP_14: symbol species_127; initial 0; CHEBI:15996; CHEBI:2651; UniProt P16521 YEF3; GO:0022626
- 80S_15: symbol species_128; initial 0; GO:0022626
- 80S_aa-tRNA_eEF1A_GTP_15: symbol species_129; initial 0; CHEBI:2651; CHEBI:15996; UniProt P02994 TEF1; GO:0022626
- 80S_aa-tRNA_15: symbol species_130; initial 0; CHEBI:2651; GO:0022626
- 80S_aa-tRNA_eEF2_GTP_15: symbol species_131; initial 0; CHEBI:15996; CHEBI:2651; UniProt P32324 EFT1
- 80S_tRNA_15: symbol species_132; initial 0; CHEBI:17843; GO:0022626
- 80S_tRNA_eEF3_GTP_15: symbol species_133; initial 0; CHEBI:15996; CHEBI:2651; UniProt P16521 YEF3; GO:0022626
- 80S_16: symbol species_134; initial 0; GO:0022626
- 80S_aa-tRNA_eEF1A_GTP_16: symbol species_135; initial 0; CHEBI:2651; CHEBI:15996; UniProt P02994 TEF1; GO:0022626
- 80S_aa-tRNA_16: symbol species_136; initial 0; CHEBI:2651; GO:0022626
- 80S_aa-tRNA_eEF2_GTP_16: symbol species_137; initial 0; CHEBI:15996; CHEBI:2651; UniProt P32324 EFT1
- 80S_tRNA_16: symbol species_138; initial 0; CHEBI:17843; GO:0022626
- 80S_tRNA_eEF3_GTP_16: symbol species_139; initial 0; CHEBI:15996; CHEBI:2651; UniProt P16521 YEF3; GO:0022626
- 80S_17: symbol species_140; initial 0; GO:0022626
- 80S_aa-tRNA_eEF1A_GTP_17: symbol species_141; initial 0; CHEBI:15996; CHEBI:2651; UniProt P02994 TEF1; GO:0022626
- 80S_aa-tRNA_17: symbol species_142; initial 0; CHEBI:2651; GO:0022626
- 80S_aa-tRNA_eEF2_GTP_17: symbol species_143; initial 0; CHEBI:15996; CHEBI:2651; UniProt P32324 EFT1
- 80S_tRNA_17: symbol species_144; initial 0; CHEBI:17843; GO:0022626
- 80S_tRNA_eEF3_GTP_17: symbol species_145; initial 0; CHEBI:2651; CHEBI:15996; UniProt P16521 YEF3; GO:0022626
- 80S_18: symbol species_146; initial 0; GO:0022626
- 80S_aa-tRNA_eEF1A_GTP_18: symbol species_147; initial 0; CHEBI:2651; CHEBI:15996; UniProt P02994 TEF1; GO:0022626
- 80S_aa-tRNA_18: symbol species_148; initial 0; CHEBI:2651; GO:0022626
- 80S_aa-tRNA_eEF2_GTP_18: symbol species_149; initial 0; CHEBI:2651; CHEBI:15996; UniProt P32324 EFT1
- 80S_tRNA_18: symbol species_150; initial 0; CHEBI:17843; GO:0022626
- 80S_tRNA_eEF3_GTP_18: symbol species_151; initial 0; CHEBI:15996; CHEBI:2651; UniProt P16521 YEF3; GO:0022626
- 80S_19: symbol species_152; initial 0; GO:0022626
- 80S_aa-tRNA_eEF1A_GTP_19: symbol species_153; initial 0; CHEBI:15996; CHEBI:2651; UniProt P02994 TEF1; GO:0022626
- 80S_aa-tRNA_19: symbol species_154; initial 0; CHEBI:2651; GO:0022626
- 80S_aa-tRNA_eEF2_GTP_19: symbol species_155; initial 0; CHEBI:15996; CHEBI:2651; UniProt P32324 EFT1
- 80S_tRNA_19: symbol species_156; initial 0; CHEBI:17843; GO:0022626
- 80S_tRNA_eEF3_GTP_19: symbol species_157; initial 0; CHEBI:15996; CHEBI:2651; UniProt P16521 YEF3; GO:0022626
- 80S_20: symbol species_158; initial 0; GO:0022626
- 80S_tRNA_20: symbol species_159; initial 0; CHEBI:17843; GO:0022626
- 80S_tRNA_eEF3_GTP_20: symbol species_160; initial 0; CHEBI:2651; CHEBI:15996; UniProt P16521 YEF3; GO:0022626
- eRF3_GDP: symbol species_161; initial 5.67294e-07; CHEBI:17552; UniProt P05453 SUP35
- eRF3_GTP: symbol species_162; initial 0; CHEBI:15996; UniProt P05453 SUP35
- eRF1: symbol species_163; initial 8.91461e-07; UniProt P12385 SUP45
- eRF1_eRF3_GTP: symbol species_164; initial 0; CHEBI:15996; UniProt P12385 SUP45; UniProt P05453 SUP35; GO:0018444
- 80S_eRF1_eRF3_GTP: symbol species_165; initial 0; CHEBI:15996; UniProt P12385 SUP45; GO:0022626
- eIF4A_eIF4E_eIF4G_mRNA_Pab1: symbol species_166; initial 0; CHEBI:33699; UniProt P39935 TIF4631; UniProt P10081 TIF1; UniProt P07260 CDC33; UniProt P39936 TIF4632

Reactions
1. reaction1: eIF2_GDP + eIF2B <=> eIF2_GDP_eIF2B
   modifiers: eIF2_GDP, eIF2B, eIF2_GDP_eIF2B
   rate = compartment_1 * (k1 * species_1 * species_2 - k2 * species_3)
   with k1 = 1.96096e+07, k2 = 34.8025
   GO:0002183
2. reaction2: eIF2_GDP_eIF2B <=> eIF2_GTP + eIF2B
   modifiers: eIF2_GDP_eIF2B, eIF2_GTP, eIF2B
   rate = compartment_1 * (k1 * species_3 - k2 * species_4 * species_2)
   with k1 = 533.26, k2 = 3.97698
   GO:0002183
3. reaction3: eIF2_GTP + Met-tRNA <=> eIF2_GTP_Met-tRNA
   modifiers: eIF2_GTP, Met-tRNA, eIF2_GTP_Met-tRNA
   rate = compartment_1 * (k1 * species_4 * species_5 - k2 * species_6)
   with k1 = 104798, k2 = 6.32998
   GO:0002183
4. reaction4: eIF3 + eIF5 <=> eIF3_eIF5
   modifiers: eIF3, eIF5, eIF3_eIF5
   rate = compartment_1 * (k1 * species_7 * species_8 - k2 * species_9)
   with k1 = 2.00245e+07, k2 = 0.406929
   GO:0002183
5. reaction5: eIF2_GTP_Met-tRNA + eIF3_eIF5 <=> eIF3_eIF5_eIF2_GTP_Met-tRNA
   modifiers: eIF2_GTP_Met-tRNA, eIF3_eIF5, eIF3_eIF5_eIF2_GTP_Met-tRNA
   rate = compartment_1 * (k1 * species_6 * species_9 - k2 * species_10)
   with k1 = 1.60265e+08, k2 = 57.1854
   GO:0002183
6. reaction6: eIF1 + eIF3_eIF5_eIF2_GTP_Met-tRNA <=> eIF1_eIF3_eIF5_eIF2_GTP_Met-tRNA
   modifiers: eIF1, eIF3_eIF5_eIF2_GTP_Met-tRNA, eIF1_eIF3_eIF5_eIF2_GTP_Met-tRNA
   rate = compartment_1 * (k1 * species_11 * species_10 - k2 * species_12)
   with k1 = 3.86565e+06, k2 = 31.1969
   GO:0002183
7. reaction7: 40S + eIF1A => 40S_eIF1A
   modifiers: 40S, eIF1A
   rate = compartment_1 * k1 * species_13 * species_14
   with k1 = 814356
   GO:0002183
8. reaction8: eIF1_eIF3_eIF5_eIF2_GTP_Met-tRNA + 40S_eIF1A => 43S
   modifiers: eIF1_eIF3_eIF5_eIF2_GTP_Met-tRNA, 40S_eIF1A
   rate = compartment_1 * k1 * species_12 * species_15
   with k1 = 1.97254e+07
   GO:0002183
9. reaction9: eIF4E + eIF4G <=> eIF4E_eIF4G
   modifiers: eIF4E, eIF4G, eIF4E_eIF4G
   rate = compartment_1 * (k1 * species_17 * species_18 - k2 * species_19)
   with k1 = 4.33274e+07, k2 = 1977.92
   GO:0002183
10. reaction10: mRNA_cap + Pab1 <=> mRNA_Pab1
   modifiers: mRNA_cap, Pab1, mRNA_Pab1
   rate = compartment_1 * (k1 * species_20 * species_21 - k2 * species_22)
   with k1 = 5.0265e+06, k2 = 0.00774034
   GO:0002183
11. reaction11: eIF4E_eIF4G + mRNA_Pab1 <=> eIF4E_eIF4G_mRNA_Pab1
   modifiers: eIF4E_eIF4G, mRNA_Pab1, eIF4E_eIF4G_mRNA_Pab1
   rate = compartment_1 * (k1 * species_19 * species_22 - k2 * species_23)
   with k1 = 5.79912e+07, k2 = 2.70026
   GO:0002183
12. reaction12: eIF4A + eIF4E_eIF4G_mRNA_Pab1 <=> eIF4A_eIF4E_eIF4G_mRNA_Pab1
   modifiers: eIF4A, eIF4E_eIF4G_mRNA_Pab1, eIF4A_eIF4E_eIF4G_mRNA_Pab1
   rate = compartment_1 * (k1 * species_24 * species_23 - k2 * species_166)
   with k1 = 307831, k2 = 2.38184
   GO:0002183
13. reaction13: eIF4B + eIF4A_eIF4E_eIF4G_mRNA_Pab1 <=> eIF4E_eIF4G_mRNA_Pab1_eIF4A_eIF4B
   modifiers: eIF4B, eIF4A_eIF4E_eIF4G_mRNA_Pab1, eIF4E_eIF4G_mRNA_Pab1_eIF4A_eIF4B
   rate = compartment_1 * (k1 * species_25 * species_166 - k2 * species_27)
   with k1 = 3.5208e+14, k2 = 0.785013
   GO:0002183
14. reaction14: 43S + eIF4E_eIF4G_mRNA_Pab1_eIF4A_eIF4B => 48S
   modifiers: 43S, eIF4E_eIF4G_mRNA_Pab1_eIF4A_eIF4B
   rate = compartment_1 * k1 * species_16 * species_27
   with k1 = 1.06204e+09
   GO:0002183
15. reaction15: 48S + Ded1 <=> 48S_Ded1
   modifiers: 48S, Ded1, 48S_Ded1
   rate = compartment_1 * (k1 * species_28 * species_29 - k2 * species_30)
   with k1 = 8.7134e+10, k2 = 1.2395
   GO:0002183
16. reaction16: eIF5B_GDP <=> eIF5B_GTP
   modifiers: eIF5B_GDP, eIF5B_GTP
   rate = compartment_1 * (k1 * species_31 - k2 * species_32)
   with k1 = 304.768, k2 = 45.4082
   GO:0002183
17. reaction17: 48S_Ded1 + eIF5B_GTP <=> 48S_Ded1_eIF5B_GTP
   modifiers: 48S_Ded1, eIF5B_GTP, 48S_Ded1_eIF5B_GTP
   rate = compartment_1 * (k1 * species_30 * species_32 - k2 * species_33)
   with k1 = 5.61005e+08, k2 = 47.8215
   GO:0002183
18. reaction18: 60S + 48S_Ded1_eIF5B_GTP => 80S_1 + eIF1 + eIF1A + eIF2_GDP + eIF3 + eIF4A + eIF4B + eIF4E + eIF4G + eIF5 + eIF5B_GDP + Pab1 + mRNA_cap + Ded1
   modifiers: 80S_1, 80S_aa-tRNA_eEF1A_GTP_1, 80S_aa-tRNA_1, 80S_aa-tRNA_eEF2_GTP_1, 80S_2, 80S_aa-tRNA_eEF1A_GTP_2, 80S_aa-tRNA_2, 80S_aa-tRNA_eEF2_GTP_2, 80S_tRNA_2, 80S_tRNA_eEF3_GTP_2, 80S_3, 80S_aa-tRNA_eEF1A_GTP_3, 80S_aa-tRNA_3, 80S_aa-tRNA_eEF2_GTP_3, 80S_tRNA_3, 80S_tRNA_eEF3_GTP_3, 80S_4, 80S_aa-tRNA_eEF1A_GTP_4, 80S_aa-tRNA_4, 80S_aa-tRNA_eEF2_GTP_4, 80S_tRNA_4, 80S_tRNA_eEF3_GTP_4, 80S_5, 80S_aa-tRNA_eEF1A_GTP_5, 80S_aa-tRNA_5, 80S_aa-tRNA_eEF2_GTP_5, 80S_tRNA_5, 80S_tRNA_eEF3_GTP_5, 80S_6, 80S_aa-tRNA_eEF1A_GTP_6, 80S_aa-tRNA_6, 80S_aa-tRNA_eEF2_GTP_6, 80S_tRNA_6, 80S_tRNA_eEF3_GTP_6, 80S_7, 80S_aa-tRNA_eEF1A_GTP_7, 80S_aa-tRNA_7, 80S_aa-tRNA_eEF2_GTP_7, 80S_tRNA_7, 80S_tRNA_eEF3_GTP_7, 80S_8, 80S_aa-tRNA_eEF1A_GTP_8, 80S_aa-tRNA_8, 80S_aa-tRNA_eEF2_GTP_8, 80S_tRNA_8, 80S_tRNA_eEF3_GTP_8, 80S_9, 80S_aa-tRNA_eEF1A_GTP_9, 80S_aa-tRNA_9, 80S_aa-tRNA_eEF2_GTP_9, 80S_tRNA_9, 80S_tRNA_eEF3_GTP_9, 80S_10, 80S_aa-tRNA_eEF1A_GTP_10, 80S_aa-tRNA_10, 80S_aa-tRNA_eEF2_GTP_10, 80S_tRNA_10, 80S_tRNA_eEF3_GTP_10, 80S_11, 80S_aa-tRNA_eEF1A_GTP_11, 80S_aa-tRNA_11, 80S_aa-tRNA_eEF2_GTP_11, 80S_tRNA_11, 80S_tRNA_eEF3_GTP_11, 80S_12, 80S_aa-tRNA_eEF1A_GTP_12, 80S_aa-tRNA_12, 80S_aa-tRNA_eEF2_GTP_12, 80S_tRNA_12, 80S_tRNA_eEF3_GTP_12, 80S_13, 80S_aa-tRNA_eEF1A_GTP_13, 80S_aa-tRNA_13, 80S_aa-tRNA_eEF2_GTP_13, 80S_tRNA_13, 80S_tRNA_eEF3_GTP_13, 80S_14, 80S_aa-tRNA_eEF1A_GTP_14, 80S_aa-tRNA_14, 80S_aa-tRNA_eEF2_GTP_14, 80S_tRNA_14, 80S_tRNA_eEF3_GTP_14, 80S_15, 80S_aa-tRNA_eEF1A_GTP_15, 80S_aa-tRNA_15, 80S_aa-tRNA_eEF2_GTP_15, 80S_tRNA_15, 80S_tRNA_eEF3_GTP_15, 60S, 48S_Ded1_eIF5B_GTP
   rate = compartment_1 * function_1(k, species_34, species_33, parameter_1, species_46, species_47, species_48, species_49, species_50, species_51, species_52, species_53, species_54, species_55, species_56, species_57, species_58, species_59, species_60, species_61, species_62, species_63, species_64, species_65, species_66, species_67, species_68, species_69, species_70, species_71, species_72, species_73, species_74, species_75, species_76, species_77, species_78, species_79, species_80, species_81, species_82, species_83, species_84, species_85, species_86, species_87, species_88, species_89, species_90, species_91, species_92, species_93, species_94, species_95, species_96, species_97, species_98, species_99, species_100, species_101, species_102, species_103, species_104, species_105, species_106, species_107, species_108, species_109, species_110, species_111, species_112, species_113, species_114, species_115, species_116, species_117, species_118, species_119, species_120, species_121, species_122, species_123, species_124, species_125, species_126, species_127, species_128, species_129, species_130, species_131, species_132, species_133)
   with k = 1.3072e+13
   GO:0002183

This is Firczuk2013 - Eukaryotic mRNA translation machinery (BioModels BIOMD0000000457).

Organism: Saccharomyces cerevisiae
Publication: PMID 23340841
Annotated as: GO:0006412

Firczuk2013 - Eukaryotic mRNA translation machinery
This is a model of Saccharomyces cerevisiae mRNA translation which includes the initiation, elongation and termination phases. The model is for 20 condon mRNAs. The building of a multi-factor complex in initiation and also the different processes in elongation and termination are modelled in detail. The model takes into account that ribosomes cover more than one codon of mRNA so that the movement of ribosomes are effectively blocked by other ribosomes several codons downstream. It is assumed that 15 codons are occupied by each ribosome. This blocking effect is considered in reaction R18 in initiation and also reaction R26, the reaction where translocation of ribosomes takes place in elongation. The kinetic functions of these two reactions are based on MacDonald et al. 1968 and Heinrich & Rapaport 1980. All other kinetic functions follow mass-action kinetics. The concentrations of transfer RNA species (Met-tRNA, aa-tRNA and tRNA in the model) are kept constant, while the other species' concentrations can change in the course of the simulation. The model describes the translation of a short mRNA with 20 codons. Therefore, all reactions in the elongation cycle (R22, R23, R25, R26, R28 and R29) and the corresponding species are replicated accordingly to model the species with ribosomes bound at different positions. In summary, the model contains 165 different species and 141 reactions.
The value of the 56 rate constant parameters were estimated by fitting the model against a series of experimental data consisting of modulation of the various translation factors (Figures 2, 3 and S3). Overall the parameter estimation was carried out over 212 different data points (steady states).
This model is described in the article:
An in vivo control map for the eukaryotic mRNA translation machinery
Helena Firczuk, Shichina Kannambath, Jürgen Pahle, Amy Claydon, Robert Beynon, John Duncan, Hans Westerhoff, Pedro Mendes and John EG McCarthy
Molecular Systems Biology. 9:635
Abstract:
Rate control analysis defines the in vivo control map governing yeast protein synthesis and generates an extensively parameterized digital model of the translation pathway. Among other non-intuitive outcomes, translation demonstrates a high degree of functional modularity and comprises a non-stoichiometric combination of proteins manifesting functional convergence on a shared maximal translation rate. In exponentially growing cells, polypeptide elongation (eEF1A, eEF2, and eEF3) exerts the strongest control. The two other strong control points are recruitment of mRNA and tRNAi to the 40S ribosomal subunit (eIF4F and eIF2) and termination (eRF1; Dbp5). In contrast, factors that are found to promote mRNA scanning efficiency on a longer than-average 5′untranslated region (eIF1, eIF1A, Ded1, eIF2B, eIF3, and eIF5) exceed the levels required for maximal control. This is expected to allow the cell to minimize scanning transition times, particularly for longer 5′UTRs. The analysis reveals these and other collective adaptations of control shared across the factors, as well as features that reflect functional modularity and system robustness. Remarkably, gene duplication is implicated in the fine control of cellular protein synthesis. (part 1 of 3)